Relations of Homo sapiens CYP2A7 in Comparative Toxicogenomics Database, through Pathway Commons
Gene-to-gene relations here were derived automatically, often by joining two papers through a shared chemical. They need not mean that one gene acts on the other.

CYP2A7 controls consumption of N-nitrosodimethylamine [PMID 11960914].
CYP2A7 is affected by 17beta-estradiol [PMID 20106945]; 2,3,7,8-tetrachlorodibenzodioxine [PMID 26159488]; 3-methylcholanthrene [PMID 20348232]; Aroclor 1254 [PMID 17851650]; Lasiocarpine [PMID 32234424]; N,N-diethyl-m-toluamide [PMID 27091632]; N-Nitrosopyrrolidine [PMID 32234424]; O-methyleugenol [PMID 32234424]; Rosiglitazone [PMID 25572481]; aflatoxin B1 [PMID 20106945, 27153756, 32234424]; benzo[a]pyrene [PMID 20106945, 27901495, 32234424]; calcitriol [PMID 21592394]; cyclosporin A [PMID 20106945]; endosulfan [PMID 26159488]; fipronil [PMID 27091632]; hydralazine [PMID 17183730]; phenobarbital [PMID 19084549]; testosterone [PMID 21592394]; triclosan [PMID 30510588]; troglitazone [PMID 25572481]; valproic acid [PMID 17183730].
CYP2A7 is in a complex with AHR.